JP8 aviation fuel
Homo sapiens, Comparative Toxicogenomics Database, MeSH C098607

JP8 aviation fuel results in decreased expression of mRNA:
- AARS1, ACTN2, ADRM1, ALDH1L2, ARHGAP35, CD38, CFHR3, CLIP1, CLNS1A, COX7A1, DDIT3, DPF2, DPH5, FTH1, GHITM, HBA2, LGALS3BP, MCL1, MET, MLF2, MOV10, MRC2, MXI1, MYDGF, NEAT1, NFIC, NOLC1, NR0B1, NUPR1, PLTP, POMZP3, PPIB, RIOK3, RND3, RPL7, SEPTIN2, VANGL1, ZG16 (PMID 16835149)
- CCT5, CCT7, CDK1, DAPK1, GSTT1, HSF1, HSPE1, PDIA5, STIP1, VIM (PMID 12832151)

JP8 aviation fuel results in increased expression of mRNA:
- CASP3, CASP9, CDK18, E2F5, GAS1, GSTO1, HSP90AB1, HSPD1, NME2, PRKDC, SOD1, TDG, TFDP1, VIM (PMID 12832151)
- AREG, CAP1, DYM, MYH7, N4BP2L2, SOX15, TGM4, TPD52L1, ZNF268 (PMID 16835149)
- CXCL8 (PMID 10969994)

JP8 aviation fuel affects the expression of mRNA:
- ANXA11, CNGA1, CYP4F12, KRT18, MARCHF7, MYLK, PCP4, PDHA1, PLAU, PLAUR, SDHC, SERPINE2, SNTB2, TNFRSF10B, VAT1, VIM (PMID 15476862)

JP8 aviation fuel results in increased expression of protein:
- BAD, BAK1 (PMID 11222086)

JP8 aviation fuel results in decreased expression of protein:
- BCL2, BCL2L1 (PMID 11222086)

JP8 aviation fuel results in increased secretion of protein:
- CXCL8, TNF (PMID 10969994)

JP8 aviation fuel results in increased activity of protein:
- CASP3 (PMID 11222085)

JP8 aviation fuel results in increased cleavage of protein:
- LMNB1 (PMID 11222085)

Interactions in context:
- CYP2E1 gene polymorphism affects the susceptibility to JP8 aviation fuel (PMID 21961652)
- GSTT1 gene affects the susceptibility to JP8 aviation fuel (PMID 21961652)
